Curated chemical-gene interactions, Comparative Toxicogenomics Database
Organism: Oncorhynchus mykiss

The compound binds to protein:
- ER (PMID 16398133)
- ESR1 (PMID 11162928)
- SHBG (PMID 11792437)

Interactions in context:
- the compound inhibits the reaction [Fungicides, Industrial results in increased expression of CYP1A1 mRNA] (PMID 15820101)
- the compound inhibits the reaction [iprodione results in increased expression of CYP1A3 mRNA] (PMID 15820101)
- the compound inhibits the reaction [GH1 protein promotes the reaction [Cadmium Chloride results in increased expression of MTNA mRNA]] (PMID 17027146)
- the compound inhibits the reaction [GH1 protein promotes the reaction [Cadmium Chloride results in increased expression of MTNB mRNA]] (PMID 17027146)
- the compound inhibits the reaction [Cadmium Chloride results in increased expression of MTNA mRNA] (PMID 17027146)
- the compound inhibits the reaction [Cadmium Chloride results in increased expression of MTNB mRNA] (PMID 17027146)

Compound: Genistein (MeSH D019833)
